Curated chemical-gene interactions, Comparative Toxicogenomics Database
Organism: Mus musculus

Interactions in context:
- the compound affects the reaction [Lipopolysaccharides affects the expression of BAX protein] (PMID 30261164)
- the compound affects the reaction [Lipopolysaccharides affects the expression of BCL2 protein] (PMID 30261164)
- the compound inhibits the reaction [Lipopolysaccharides results in increased activity of CASP3 protein] (PMID 30261164)
- zinc protoporphyrin inhibits the reaction [the compound inhibits the reaction [Lipopolysaccharides results in increased activity of CASP3 protein]] (PMID 30261164)
- the compound inhibits the reaction [Lipopolysaccharides results in increased activity of CASP9 protein] (PMID 30261164)
- zinc protoporphyrin inhibits the reaction [the compound inhibits the reaction [Lipopolysaccharides results in increased activity of CASP9 protein]] (PMID 30261164)
- the compound inhibits the reaction [Lipopolysaccharides results in increased expression of HMGB1 protein] (PMID 30261164)
- zinc protoporphyrin inhibits the reaction [the compound inhibits the reaction [Lipopolysaccharides results in increased expression of HMGB1 protein]] (PMID 30261164)
- the compound inhibits the reaction [Lipopolysaccharides results in increased secretion of IL1B protein] (PMID 30261164)
- zinc protoporphyrin inhibits the reaction [the compound inhibits the reaction [Lipopolysaccharides results in increased secretion of IL1B protein]] (PMID 30261164)
- the compound inhibits the reaction [Lipopolysaccharides results in increased secretion of IL6 protein] (PMID 30261164)
- zinc protoporphyrin inhibits the reaction [the compound inhibits the reaction [Lipopolysaccharides results in increased secretion of IL6 protein]] (PMID 30261164)
- the compound inhibits the reaction [Lipopolysaccharides results in increased expression of PTGS2 protein] (PMID 30261164)
- zinc protoporphyrin inhibits the reaction [the compound inhibits the reaction [Lipopolysaccharides results in increased expression of PTGS2 protein]] (PMID 30261164)
- the compound inhibits the reaction [Lipopolysaccharides results in increased secretion of TNF protein] (PMID 30261164)
- zinc protoporphyrin inhibits the reaction [the compound inhibits the reaction [Lipopolysaccharides results in increased secretion of TNF protein]] (PMID 30261164)

Effects on cell and tissue processes:
- the compound inhibits the reaction [Lipopolysaccharides results in decreased ATP biosynthetic process], in RAW 264.7 Cells (PMID 30261164)
- zinc protoporphyrin inhibits the reaction [the compound inhibits the reaction [Lipopolysaccharides results in decreased ATP biosynthetic process]], in RAW 264.7 Cells (PMID 30261164)
- the compound inhibits the reaction [Lipopolysaccharides results in decreased ATP hydrolysis activity], in RAW 264.7 Cells (PMID 30261164)
- zinc protoporphyrin inhibits the reaction [the compound inhibits the reaction [Lipopolysaccharides results in decreased ATP hydrolysis activity]], in RAW 264.7 Cells (PMID 30261164)
- the compound inhibits the reaction [Lipopolysaccharides results in decreased cell growth], in RAW 264.7 Cells (PMID 30261164)
- zinc protoporphyrin inhibits the reaction [the compound inhibits the reaction [Lipopolysaccharides results in decreased cell growth]], in RAW 264.7 Cells (PMID 30261164)
- the compound inhibits the reaction [Lipopolysaccharides results in increased cellular response to DNA damage stimulus], in RAW 264.7 Cells (PMID 30261164)
- zinc protoporphyrin inhibits the reaction [the compound inhibits the reaction [Lipopolysaccharides results in increased cellular response to DNA damage stimulus]], in RAW 264.7 Cells (PMID 30261164)
- the compound inhibits the reaction [Lipopolysaccharides results in increased DNA-binding transcription factor activity], in RAW 264.7 Cells (PMID 30261164)
- zinc protoporphyrin inhibits the reaction [the compound inhibits the reaction [Lipopolysaccharides results in increased DNA-binding transcription factor activity]], in RAW 264.7 Cells (PMID 30261164)
- the compound inhibits the reaction [Lipopolysaccharides results in increased lipid catabolic process], in RAW 264.7 Cells (PMID 30261164)
- zinc protoporphyrin inhibits the reaction [the compound inhibits the reaction [Lipopolysaccharides results in increased lipid catabolic process]], in RAW 264.7 Cells (PMID 30261164)
- the compound inhibits the reaction [Lipopolysaccharides results in decreased NADH dehydrogenase (ubiquinone) activity], in RAW 264.7 Cells (PMID 30261164)
- zinc protoporphyrin inhibits the reaction [the compound inhibits the reaction [Lipopolysaccharides results in decreased NADH dehydrogenase (ubiquinone) activity]], in RAW 264.7 Cells (PMID 30261164)
- the compound inhibits the reaction [Lipopolysaccharides results in increased nitric oxide biosynthetic process], in RAW 264.7 Cells (PMID 30261164)
- zinc protoporphyrin inhibits the reaction [the compound inhibits the reaction [Lipopolysaccharides results in increased nitric oxide biosynthetic process]], in RAW 264.7 Cells (PMID 30261164)
- the compound inhibits the reaction [Lipopolysaccharides results in increased protein oxidation], in RAW 264.7 Cells (PMID 30261164)
- zinc protoporphyrin inhibits the reaction [the compound inhibits the reaction [Lipopolysaccharides results in increased protein oxidation]], in RAW 264.7 Cells (PMID 30261164)
- the compound inhibits the reaction [Lipopolysaccharides affects regulation of mitochondrial membrane potential], in RAW 264.7 Cells (PMID 30261164)
- zinc protoporphyrin inhibits the reaction [the compound inhibits the reaction [Lipopolysaccharides affects regulation of mitochondrial membrane potential]], in RAW 264.7 Cells (PMID 30261164)
- the compound inhibits the reaction [Lipopolysaccharides results in increased release of cytochrome c from mitochondria], in RAW 264.7 Cells (PMID 30261164)
- zinc protoporphyrin inhibits the reaction [the compound inhibits the reaction [Lipopolysaccharides results in increased release of cytochrome c from mitochondria]], in RAW 264.7 Cells (PMID 30261164)
- the compound inhibits the reaction [Lipopolysaccharides results in increased superoxide anion generation], in RAW 264.7 Cells (PMID 30261164)
- zinc protoporphyrin inhibits the reaction [the compound inhibits the reaction [Lipopolysaccharides results in increased superoxide anion generation]], in RAW 264.7 Cells (PMID 30261164)

Compound: sesamol (MeSH C025583)
